RHEA:81015: N-methyl-3,4-dihydroxy-5-methoxyphenethylamine + S-adenosyl-L-methionine = N,N-dimethyl-3,4-dihydroxy-5-methoxyphenethylamine + S-adenosyl-L-homocysteine + H(+)

Left side:
- N-methyl-3,4-dihydroxy-5-methoxyphenethylamine [N-methyl-3,4-dihydroxy-5-methoxyphenethylaminium]: CHEBI:231775; formula C10H16NO3, charge 1; SMILES C[NH2+]CCc1cc(O)c(O)c(OC)c1
- S-adenosyl-L-methionine [S-adenosyl-L-methionine zwitterion]: CHEBI:59789; formula C15H23N6O5S, charge 1; SMILES C[S+](CC[C@H]([NH3+])C(=O)[O-])C[C@H]1O[C@@H](n2cnc3c(N)ncnc32)[C@H](O)[C@@H]1O
Right side:
- N,N-dimethyl-3,4-dihydroxy-5-methoxyphenethylamine [N,N-dimethyl-3,4-dihydroxy-5-methoxyphenethylamium]: CHEBI:231776; formula C11H18NO3, charge 1; SMILES COc1cc(CC[NH+](C)C)cc(O)c1O
- S-adenosyl-L-homocysteine [S-adenosyl-L-homocysteine zwitterion]: CHEBI:57856; formula C14H20N6O5S, charge 0; SMILES Nc1ncnc2c1ncn2[C@@H]1O[C@H](CSCC[C@H]([NH3+])C(=O)[O-])[C@@H](O)[C@H]1O
- H(+) [hydron]: CHEBI:15378; formula H, charge 1; SMILES [H+]
Reaction SMILES (left to right): C[NH2+]CCC1=CC(O)=C(O)C(OC)=C1.C[S+](CC[C@H]([NH3+])C(=O)[O-])C[C@H]1O[C@@H](N2C=NC3=C2N=CN=C3N)[C@H](O)[C@@H]1O>>COC1=CC(CC[NH+](C)C)=CC(O)=C1O.NC1=NC=NC2=C1N=CN2[C@@H]1O[C@H](CSCC[C@H]([NH3+])C(=O)[O-])[C@@H](O)[C@H]1O.[H+]
Status: approved, chemically balanced.

Enzymes curated in Swiss-Prot (1 proteins, 1 organisms):
- Lophophora williamsii (Peyote) (Echinocactus williamsii): NMT1, Tyramine N-methyltransferase 1 (A0AA51VIL7; physiological direction left-to-right; experimental; PMID:38835170)

Literature: PMID:38835170
